Modulation model of TRAK-extrinsic apoptosis by Pgp activity
P-glycoprotein-dependent resistance of cancer cells toward the extrinsic TRAIL apoptosis signaling pathway. Hanan Galski, et al. Biochem Pharmacol. ;86(5):584-596. PMC4000015, F11

Modulation model of TRAK-extrinsic apoptosis by Pgp activity. (A) In the HeLa cellular system of tetracycline ON/OFF. The tetracycline-response-element (TRE) is located upstream of the minimal immediate early promoter of cytomegalovirus (PminCMV), which is silent in the absence of activation. In the absence of tetracycline, the tetracycline-trans-activator (tTA) binds the TRE and thereby activates transcription of MDR1 gene and its active product Pgp. In the presence of tetracycline, the (tTA) does not bind the TRE and thereby transcription of MDR1 is silenced. The Pgp-nonexpressing HeLa cells are sensitive to TRAIL-specific death. The Pgp-expressing cells are TRAIL-resistant but resensitized by Pgp-modulators, (B) the proposed model for the involvement of Pgp-activity inthe inhibition of TRAIL-dependent apoptosis. Based on the data of this study and the previous studies [,] that demonstrated co-localization of Pgp, TRAIL DR4 and DR5 receptors in the cell membrane lipid rafts micro-domains as well as co-immuno precipitation of both [] – we propose a model of cross-talk between Pgp and both DR4 and DR5 receptors of TRAIL. This cross talk involves Pgp transport activity, as TRAIL-dependent death is restored by Pgp-modulators.
